Reaction: alpha-D-glucose (MNXM1105027) + phosphate (MNXM9) = alpha-D-glucose 6-phosphate (MNXM1105855) + H2O (WATER)
Mass and charge balanced.
Compounds:
- alpha-D-glucose (MNXM1105027; chebi:17925), C6H12O6, charge 0, SMILES OC[C@H]1O[C@H](O)[C@H](O)[C@@H](O)[C@@H]1O
- phosphate (MNXM9; chebi:43474), HO4P, charge -2, SMILES [H]OP(=O)([O-])[O-]
- alpha-D-glucose 6-phosphate (MNXM1105855; chebi:58225), C6H11O9P, charge -2, SMILES O=P([O-])([O-])OC[C@H]1O[C@H](O)[C@H](O)[C@@H](O)[C@@H]1O
- H2O (WATER; mnx:WATER), H2O, charge 0, SMILES [H]O[H]

The same reaction in each source database:
- KEGG: alpha-D-Glucose 6-phosphate + H2O <=> alpha-D-Glucose + Orthophosphate
- MetaCyc: alpha-D-glucose 6-phosphate + H2O => alpha-D-glucopyranose + phosphate
- Rhea: alpha-D-glucose 6-phosphate + H2O = alpha-D-glucose + phosphate
- ModelSEED: H2O + alpha-D-Glucose 6-phosphate = Phosphate + alpha-D-Glucose

Names: alpha-D-glucose 6-phosphate phosphohydrolase; alpha-D-Glucose 6-phosphate phosphohydrolase; R01788; R_R01788_p; sugar-terminal-phosphatase; glucose-6-phosphatase
EC numbers: 3.1.3.58 (sugar-terminal-phosphatase); 3.1.3.9 (glucose-6-phosphatase)
Source identifiers: KEGG R01788, MetaCyc RXN-15312, Rhea 44904, ModelSEED rxn15250, ModelSEED rxn31313
MetaNetX MNXR192089
